Signed pathway graph from Reactome. Organism: Homo sapiens.

- SNAPc:Oct-1:Staf:Type 3 Promoter Complex is a complex of ZNF143, POU2F1, SNAPc
- TFIIIB:SNAPc:Oct-1:Staf:Type 3 Promoter Complex is a complex of SNAPc:Oct-1:Staf:Type 3 Promoter Complex, TFIIIB-Type 3 Promoter Selective Complex
- RNA Polymerase III:TFIIIB:SNAPc:Type 3 Promoter Complex is a complex of RNA Polymerase III Holoenzyme, TFIIIB:SNAPc:Oct-1:Staf:Type 3 Promoter Complex
- RNA Polymerase III:TFIIIB:SNAPc:Type 3 Promoter Complex activates or gives rise to (+) RNA Polymerase III:TFIIIB:SNAPc:Type 3 Open Promoter Complex

Genes (2): POU2F1, ZNF143

Pathway: RNA Polymerase III Transcription Initiation From Type 3 Promoter